beta-apo-8'-carotenal
Homo sapiens, Comparative Toxicogenomics Database, MeSH C110652

Beta-apo-8'-carotenal results in increased expression of protein:
- CYP1A2 (PMID 16970932)

Interactions in context:
- beta-apo-8'-carotenal promotes the reaction [Benzo(a)pyrene results in increased expression of CYP1A2 protein] (PMID 16970932)
- Quercetin inhibits the reaction [beta-apo-8'-carotenal promotes the reaction [Benzo(a)pyrene results in increased expression of CYP1A2 protein]] (PMID 16970932)
- Quercetin inhibits the reaction [beta-apo-8'-carotenal results in increased expression of CYP1A2 protein] (PMID 16970932)

Effects on cell and tissue processes:
- 1-aminobenzotriazole inhibits the reaction [beta-apo-8'-carotenal promotes the reaction [Benzo(a)pyrene results in increased cellular response to DNA damage stimulus]], in Lung, Cell Line, Tumor (PMID 16970932)
- beta-apo-8'-carotenal promotes the reaction [Benzo(a)pyrene results in increased cellular response to DNA damage stimulus], in Lung, Cell Line, Tumor (PMID 16970932)
- beta-apo-8'-carotenal results in increased cellular response to DNA damage stimulus, in Lung, Cell Line, Tumor (PMID 16970932)
- Quercetin inhibits the reaction [beta-apo-8'-carotenal promotes the reaction [Benzo(a)pyrene results in increased cellular response to DNA damage stimulus]], in Lung, Cell Line, Tumor (PMID 16970932)
- beta-apo-8'-carotenal results in increased lipid catabolic process, in Lung, Cell Line, Tumor (PMID 16970932)
